Organism: Homo sapiens

Complexes listed under this subunit:
1. Wave1-Bcl-xl-Pancortin-2 complex, focal ischemic stroke induced: WASF1, [this subunit], OLFM1 [Compleat; PMID 17301160]

Subunit: BAD